Relations of Homo sapiens LCN8 in Comparative Toxicogenomics Database, through Pathway Commons

LCN8 is affected by Aflatoxin B2 alpha [PMID 30157460]; Arsenic [PMID 31135185]; aflatoxin B1 [PMID 27153756, 30157460]; benzo[a]pyrene [PMID 27901495, 30157460]; cadmium dichloride [PMID 21457566]; silicon dioxide [PMID 34973136]; valproic acid [PMID 29154799].